Ortholog: aminobutyraldehyde dehydrogenase
KEGG ortholog K00137
Symbol: prr
EC: 1.2.1.19

[Reactions catalysed]
  4-Aminobutyraldehyde + NAD+ + H2O <=> 4-Aminobutanoate + NADH + H+ (R02549)
  5-Aminopentanal + NAD+ + H2O <=> 5-Aminopentanoate + NADH + H+ (R12215)

[Pathways]
  Lysine degradation (map00310)
  Arginine and proline metabolism (map00330)
  beta-Alanine metabolism (map00410)
  Metabolic pathways (map01100)
  Microbial metabolism in diverse environments (map01120)

[Modules]
  Lysine degradation, bacteria, L-lysine => succinate (M00956)

[Functional classification]
  Enzymes > 1. Oxidoreductases > 1.2  Acting on the aldehyde or oxo group of donors > 1.2.1  With NAD+ or NADP+ as acceptor > 1.2.1.19  aminobutyraldehyde dehydrogenase

[Genes in model organisms]
  Escherichia coli K-12 MG1655: patD

[Cross-references]
  COG: COG1012
  GO: 0019145

[References]
  Samsonova NN et al. Identification of Escherichia coli K12 YdcW protein as a gamma-aminobutyraldehyde dehydrogenase. FEBS Lett 579:4107-12 (2005) doi:10.1016/j.febslet.2005.06.038
